Reaction: N4-Hydroxy-1-aminopropane + Acetyl-CoA <=> N4-Acetyl-N4-hydroxy-1-aminopropane + CoA
KEGG reaction R13594

Equation:
N4-Hydroxy-1-aminopropane + Acetyl-CoA <=> N4-Acetyl-N4-hydroxy-1-aminopropane + CoA
